indole-S-cysteine-adduct (cpd27288) in ModelSEED biochemistry

formula C12H14N2O3S, charge 0, mass 266.0; SMILES [NH3+][C@@H](CSC(O)c1c[nH]c2ccccc12)C(=O)[O-]; InChIKey AFMWJPLASJKQNL-QHGLUPRGSA-N

Synonyms: S-indole-L-cysteine

MetaCyc INDOLE-HYDROXYMETHYL-S-CYSTEINE-ADDUCT

Formed in:
- L-Cysteine + Indole-3-carbaldehyde <=> indole-S-cysteine-adduct (rxn26500)
Consumed in:
- indole-S-cysteine-adduct => H2O + H+ + indole carboxyl tetrahydro-thiazole (rxn26501)